iIT341: Lysine Biosynthesis
Organism: Helicobacter pylori 26695
6 reactions and 6 genes.

1. Dihydrodipicolinate synthase (DHDPS)
   L-Aspartate 4-semialdehyde + Pyruvate => 2,3-Dihydrodipicolinate + 2 H2O + H+  (cytosol)
   Genes: dapA [HP1013]
   Rhea 14846, 14848; MetaNetX MNXR125801

2. Dihydrodipicolinate reductase (NADPH) (DHDPRy), EC 1.3.1.26
   2,3-Dihydrodipicolinate + H+ + NADPH => NADP+ + 2,3,4,5-Tetrahydrodipicolinate  (cytosol)
   Genes: HP0510
   MetaNetX MNXR134418

3. Succinyl-diaminopimelate desuccinylase (SDPDS), EC 3.5.1.18
   H2O + N-Succinyl-LL-2,6-diaminoheptanedioate => LL-2,6-Diaminoheptanedioate + Succinate  (cytosol)
   Genes: HP0212
   Rhea 22611, 22608; KEGG R02734; MetaNetX MNXR104300

4. Diaminopimelate epimerase (DAPE), EC 5.1.1.7
   LL-2,6-Diaminoheptanedioate <=> Meso-2,6-Diaminoheptanedioate  (cytosol)
   Genes: dapF [HP0566]
   Rhea 15396, 15395; KEGG R02735; MetaNetX MNXR97143

5. Diaminopimelate decarboxylase (DAPDC), EC 4.1.1.20
   Meso-2,6-Diaminoheptanedioate + H+ => CO2 + L-Lysine  (cytosol)
   Genes: HP0290
   Rhea 15101, 15104; KEGG R00451; MetaNetX MNXR97141

6. Succinyldiaminopimelate transaminase (SDPTA), EC 2.6.1.17
   2-Oxoglutarate + N-Succinyl-LL-2,6-diaminoheptanedioate <=> L-Glutamate + N-Succinyl-2-L-amino-6-oxoheptanedioate  (cytosol)
   Genes: HP0624
   Rhea 11960, 11961; KEGG R04475; MetaNetX MNXR104301

Genes: HP0290, dapF, HP0510, dapA, HP0212, HP0624